Enzyme: L-threonine 3-dehydrogenase
EC 1.1.1.103
Class: Oxidoreductases > Acting on the CH-OH group of donors > With NAD+ or NADP+ as acceptor
Systematic name: L-threonine:NAD+ oxidoreductase
Also called: L-threonine dehydrogenase; threonine 3-dehydrogenase; threonine dehydrogenase; TDH

Reaction:
- L-threonine + NAD+ = L-2-amino-3-oxobutanoate + NADH + H+

Reactions in KEGG:
- L-Threonine + NAD+ <=> L-2-Amino-3-oxobutanoic acid + NADH + H+ (R01465)

Substrates:
- L-threonine; NAD+

Products:
- L-2-amino-3-oxobutanoate; NADH; H+

Pathways:
- Glycine, serine and threonine metabolism (map00260)
- Metabolic pathways (map01100)

Comment:
- This enzyme acts in concert with EC 2.3.1.29, glycine C-acetyltransferase, in the degradation of threonine to glycine. This threonine-degradation pathway is common to prokaryotic and eukaryotic cells and the two enzymes involved form a complex [2]. In aqueous solution, the product L-2-amino-3-oxobutanoate can spontaneously decarboxylate to form aminoacetone.

Orthologs:
- threonine 3-dehydrogenase (TDH, K15789)
- threonine 3-dehydrogenase (tdh, K00060): E. coli tdh

History:
- EC 1.1.1.103 created 1972

References:
- Green ML and Elliott WH. The enzymic formation of aminoacetone from threonine and its further metabolism. Biochem J 92:537-49 (1964) PMID:4284408
- HARTSHORNE D and GREENBERG DM. STUDIES ON LIVER THREONINE DEHYDROGENASE. Arch Biochem Biophys 105:173-8 (1964) PMID:14165492
- Newman EB et al. Role of L-threonine dehydrogenase in the catabolism of threonine and synthesis of glycine by Escherichia coli. J Bacteriol 126:1245-9 (1976) PMID:7548
- Epperly BR and Dekker EE. L-threonine dehydrogenase from Escherichia coli. Identification of an active site cysteine residue and metal ion studies. J Biol Chem 266:6086-92 (1991) PMID:2007567
